Ortholog: chondroitin AC lyase
KEGG ortholog K19049
Symbol: cslA
EC: 4.2.2.5

[Functional classification]
* KEGG Orthology (KO) > Not Included in Pathway or Brite > Unclassified: metabolism > Enzymes with EC numbers
* Enzymes > 4. Lyases > 4.2  Carbon-oxygen lyases > 4.2.2  Acting on polysaccharides > 4.2.2.5  chondroitin AC lyase

[Cross-references]
* GO: 0030341
* CAZy: PL8

[References]
* Tkalec AL et al. Isolation and expression in Escherichia coli of cslA and cslB, genes coding for the chondroitin sulfate-degrading enzymes chondroitinase AC and chondroitinase B, respectively, from Flavobacterium heparinum. Appl Environ Microbiol 66:29-35 (2000) doi:10.1128/AEM.66.1.29-35.2000
